# compound 1a [PMID: 18573659]
Type: synthetic organic

Targets:
CYP3A4 [CYP3A4] (inhibitor, inhibition; pIC50 5.7; human; PMID 18573659)
UT receptor [UTS2R] (antagonist; pKi 8.4; human; PMID 18573659)